UDP-N-acetyl-D-glucosamine:beta-D-galactosyl-1,4-N-acetyl-beta-D-glucosaminyl-1,3-beta-D-galactosyl-1,4-beta-D-glucosylceramide beta-1,3-acetylglucosaminyltransferase
KEGG reaction R04659

Equation:
UDP-N-acetyl-alpha-D-glucosamine + beta-D-Galactosyl-(1->4)-N-acetyl-beta-D-glucosaminyl-(1->3)-beta-D-galactosyl-(1->4)-beta-D-glucosyl-(1<->1)-ceramide <=> UDP + N-Acetyl-D-glucosaminyl-1,3-beta-D-galactosyl-1,4-N-acetyl-beta-D-glucosaminyl-1,3-beta-D-galactosyl-1,4-beta-D-glucosylceramide

Compounds:
UDP (C00015, C9H14N2O12P2)
UDP-N-acetyl-alpha-D-glucosamine (C00043, C17H27N3O17P2)
beta-D-Galactosyl-(1->4)-N-acetyl-beta-D-glucosaminyl-(1->3)-beta-D-galactosyl-(1->4)-beta-D-glucosyl-(1<->1)-ceramide (C04922, C45H79N2O23R)
N-Acetyl-D-glucosaminyl-1,3-beta-D-galactosyl-1,4-N-acetyl-beta-D-glucosaminyl-1,3-beta-D-galactosyl-1,4-beta-D-glucosylceramide (C04938)

Substrate-product pairs:
UDP / UDP-N-acetyl-alpha-D-glucosamine (RC00005)
beta-D-Galactosyl-(1->4)-N-acetyl-beta-D-glucosaminyl-(1->3)-beta-D-galactosyl-(1->4)-beta-D-glucosyl-(1<->1)-ceramide / N-Acetyl-D-glucosaminyl-1,3-beta-D-galactosyl-1,4-N-acetyl-beta-D-glucosaminyl-1,3-beta-D-galactosyl-1,4-beta-D-glucosylceramide (RC00049)

Enzymes:
2.4.1.164 Transferred to (EC 2.4.1.149)

Orthologs:
N-acetyllactosaminide beta-1,3-N-acetylglucosaminyltransferase (B3GNT2, K00741): human B3GNT2, B4GAT1
beta-1,3-N-acetylglucosaminyltransferase 3 (B3GNT3, K07970): human B3GNT3
beta-1,3-N-acetylglucosaminyltransferase 4 (B3GNT4, K07971): human B3GNT4

Comment:
Same as: R05975

Cross-references:
RHEA: 23007
